A drug

Properties:
Formula: C7H7O2. SO3K
Exact mass: 241.9651
Mol weight: 242.29

Efficacy:
Expectorant

Name of this drug: Potassium guaiacolsulfonate (JP18)
KEGG drug D01610
Also called: Sulfogaiacol (INN)

Classification:
Anatomical Therapeutic Chemical (ATC) classification > R RESPIRATORY SYSTEM > R05 COUGH AND COLD PREPARATIONS > R05C EXPECTORANTS, EXCL. COMBINATIONS WITH COUGH SUPPRESSANTS > R05CA Expectorants > R05CA09 Guaiacolsulfonate
Risk category of Japanese OTC drugs > Second-class OTC drugs > Inorganic and organic chemicals > Potassium guaiacolsulfonate
Drugs listed in the Japanese Pharmacopoeia > Chemicals

Comment:
ATC code: R05CA09
Chemical structure group: DG01068

Cross-references:
CAS: 1321-14-8
PubChem: 7848673
ChEBI: 32033
